Class: catalytic receptor

Ligands:
1. Endogenous: IL-3 [IL3] (agonist; human)

Target: Interleukin-3 receptor
Family: IL-3 receptor family
Subunits: Interleukin 3 receptor, α subunit|Cytokine receptor common β subunit